Candidate Homo sapiens genes, from OCR of the figure and alias matching: CENPN, TRO, ANKLE1, BYSL, DAP, GOLM1, CHADL, ARNT, GPS2, ESCO2, KNTC1, PARPBP, ZWILCH, MIS18BP1, ZW10, NUP155, CENPK

Caption: Second ranked network of genes altered in the newborn lung at 24h post-O3 exposure. The gene network was generated with Ingenuity Pathway Analysis software using dataset of genes significantly altered by at least 1.5-fold (FDR, q < .05). This network has a score of 30 and contained 15 focus genes, all down-regulated by 24h after O3 exposure.
Paper: Transcriptome Profiling of the Newborn Mouse Lung Response to Acute Ozone Exposure. Kelsa Gabehart, et al. Toxicol Sci. 2014 Mar;138(1):175-190. PMC3930365, F6
Pathway figure: Second ranked network of genes altered in the newborn lung at 24h post-O3 exposure
